WD40-repeat 47, a microtubule-associated protein, is essential for brain development and autophagy - PMID:29078390 - KRC
GO-CAM causal activity model. Organism: Mus musculus, Homo sapiens, Rattus norvegicus.

Steps, upstream to downstream:
1. activity of Atg16l1 [mutant phenotype: PMID 29078390]
   is causally upstream of or within step 2 (hippocampus development) [mutant phenotype: PMID 29078390]

2. hippocampus development
   occurs in: brain [PMID 29078390]

3. activity of Coro1c [mutant phenotype: PMID 29078390]
   is causally upstream of or within step 4 (ventricular system development) [mutant phenotype: PMID 29078390]

4. ventricular system development
   occurs in: brain [PMID 29078390]

5. activity of Dmxl2 [mutant phenotype: PMID 29078390]
   is causally upstream of or within brain development [mutant phenotype: PMID 29078390]

6. activity of Herc1 [mutant phenotype: PMID 29078390]
   is causally upstream of or within brain development [mutant phenotype: PMID 29078390]

7. activity of Kif21b [mutant phenotype: PMID 29078390]
   is causally upstream of or within brain development [mutant phenotype: PMID 29078390]

8. activity of Wdr47 [mutant phenotype: PMID 29078390]
   is causally upstream of or within brain development [mutant phenotype: PMID 29078390]

9. activity of Wdr47 [mutant phenotype: PMID 29078390]
   is causally upstream of or within step 10 (cerebral cortex development) [mutant phenotype: PMID 29078390]

10. cerebral cortex development
   occurs in: brain [PMID 29078390]

11. activity of Wdr89 [mutant phenotype: PMID 29078390]
   is causally upstream of or within step 12 (ventricular system development) [mutant phenotype: PMID 29078390]

12. ventricular system development
   occurs in: brain [PMID 29078390]

13. activity of Wdr47 [mutant phenotype: PMID 29078390]
   is causally upstream of or within neural precursor cell proliferation [mutant phenotype: PMID 29078390]

14. activity of Wdr47 [mutant phenotype: PMID 29078390]
   is causally upstream of or within step 15 (microtubule cytoskeleton organization) [mutant phenotype: PMID 29078390]

15. microtubule cytoskeleton organization
   occurs in: neuron [PMID 29078390]

16. activity of Wdr47 [mutant phenotype: PMID 29078390]
   is causally upstream of or within adult locomotory behavior [mutant phenotype: PMID 29078390]

17. activity of Wdr47 [mutant phenotype: PMID 29078390]
   is causally upstream of or within detection of hot stimulus involved in thermoception [mutant phenotype: PMID 29078390]

18. activity of Wdr47 [RNAi: PMID 29078390]
   is causally upstream of or within neuron projection development [RNAi: PMID 29078390]

19. activity of Wdr47 [RNAi: PMID 29078390]
   is causally upstream of or within negative regulation of microtubule depolymerization [RNAi: PMID 29078390]

20. protein binding, enabled by WDR47 [physical interaction: PMID 29078390]

21. protein binding, enabled by STMN2 [physical interaction: PMID 29078390]
Other statements:
- Wdr47 (located in dendrite (part of neuron)) [direct assay: PMID 29078390]

Gene products: Atg16l1, Coro1c, Dmxl2, Herc1, Kif21b, STMN2, WDR47, Wdr47, Wdr89